Organism: Homo sapiens
Source: HPA subcellular, main location

Members (2):
- ADAMTS20, RPGR

Category: Golgi apparatus;Primary cilium